TCIM (Homo sapiens): relations recorded in Comparative Toxicogenomics Database
This database curates links between chemicals and genes. Its gene-to-gene pairs are inferred by rule, often only because both genes are linked to the same chemical, so the cited papers may not show a direct effect.

TCIM has its expression controlled by ESR2 [PMID 19059307]; NAT10 [PMID 35877022]; NOG [PMID 27188386].
TCIM is affected by 17beta-estradiol [PMID 19619570, 31646340, 32145629]; 2,2',4,4'-Tetrabromodiphenyl ether [PMID 31173147]; 2,3,7,8-tetrachlorodibenzodioxine [PMID 19619570, 20106945, 21632981, 29704546]; 3,3',5-triiodo-L-thyronine [PMID 21815645]; Arsenic Trioxide [PMID 15761015]; CH-223191 [PMID 29704546]; Licochalcone B [PMID 33647349]; Manganese [PMID 17175027]; N(alpha)-methyl-L-tryptophan [PMID 31054353]; N-Nitrosopyrrolidine [PMID 32234424]; N-methyl-4-phenylpyridinium [PMID 24810058]; S-(1,2-dichlorovinyl)-L-cysteine [PMID 35811015]; aflatoxin B1 [PMID 20106945, 27153756]; all-trans-retinoic acid [PMID 21934132]; arsenite(3-) [PMID 31646340]; benzo[a]pyrene [PMID 26238291, 27901495]; benzo[a]pyrene diol epoxide I [PMID 26238291]; bis(2-ethylhexyl) phthalate [PMID 31163220]; bisphenol A [PMID 29718440, 30903817, 30951980]; cadmium atom [PMID 24376830, 31646340]; cadmium dichloride [PMID 26314618]; calcitriol [PMID 21592394]; cisplatin [PMID 27392435]; copper(II) sulfate [PMID 19549813]; cyclosporin A [PMID 20106945, 21632981, 27989131].
TCIM is affected by dioxygen [PMID 17175027, 26516004]; disodium selenite [PMID 18175754]; dorsomorphin [PMID 27188386]; doxorubicin [PMID 29803840]; entinostat [PMID 26272509]; folic acid [PMID 21867686]; formaldehyde [PMID 20655997]; fulvestrant [PMID 31646340]; leflunomide [PMID 28988120]; lipopolysaccharide [PMID 35811015]; manganese(II) chloride [PMID 17175027]; methylmercury chloride [PMID 28001369]; nickel atom [PMID 24768652, 25583101]; nickel dichloride [PMID 17312168]; niclosamide [PMID 28284560]; paracetamol [PMID 26690555, 29067470]; perfluorooctane-1-sulfonic acid [PMID 27153767]; phenylmercury acetate [PMID 26272509, 27188386]; quercetin [PMID 21632981]; raloxifene hydrochloride [PMID 19059307]; silicon dioxide [PMID 23806026]; sulforaphane [PMID 31838189]; tamoxifen [PMID 19059307]; temozolomide [PMID 31758290]; testosterone [PMID 21592394].
TCIM is affected by trichostatin A [PMID 24935251, 26272509, 27188386]; triclosan [PMID 30510588]; urethane [PMID 28818685]; valproic acid [PMID 23179753, 24383497, 26272509, 27188386, 28001369, 29154799]; zoledronic acid [PMID 24714768].